MNXR151586: alcohol:NAD+ oxidoreductase

Reaction: NADH (MNXM10) + R-CO-R' (MNXM736422) = Alcohol (MNXM730847) + NAD(+) (MNXM8)
Not balanced or not checked.
Compounds:
- NADH (MNXM10; chebi:57945), C21H27N7O14P2, charge -2, SMILES NC(=O)C1=CN([C@@H]2O[C@H](COP(=O)([O-])OP(=O)([O-])OC[C@H]3O[C@@H](N4C=NC5=C4N=CN=C5N)[C@H](O)[C@@H]3O)[C@@H](O)[C@H]2O)C=CC1
- R-CO-R' (MNXM736422; seedM:cpd11872)
- Alcohol (MNXM730847; seedM:cpd00057), HO*, charge 0, SMILES [*]O[H]
- NAD(+) (MNXM8; chebi:57540), C21H26N7O14P2, charge -1, SMILES NC(=O)C1=CC=C[N+]([C@@H]2O[C@H](COP(=O)([O-])OP(=O)([O-])OC[C@H]3O[C@@H](N4C=NC5=C4N=CN=C5N)[C@H](O)[C@@H]3O)[C@@H](O)[C@H]2O)=C1

The same reaction in each source database:
- ModelSEED rxn14272 (alcohol:NAD+ oxidoreductase): NAD + Alcohol = NADH + H+ + R-CO-R'
